Parecoxib (USAN/INN)
KEGG drug D03716

## Properties
Formula: C19H18N2O4S
Exact mass: 370.0987
Mol weight: 370.4222

## Efficacy
Analgesic, Anti-inflammatory, COX-2 inhibitor

## Targets
PTGS2 (COX2)

## Pathways of the targets
Arachidonic acid metabolism (hsa00590)

## Class
Anti-inflammatory
DG01504  Nonsteroidal anti-inflammatory drug (NSAID)
DG01922  Selective COX2 inhibitor
DG01907  Anti-inflammatory drug, coxibs

## Classification
Anatomical Therapeutic Chemical (ATC) classification > M MUSCULO-SKELETAL SYSTEM > M01 ANTIINFLAMMATORY AND ANTIRHEUMATIC PRODUCTS > M01A ANTIINFLAMMATORY AND ANTIRHEUMATIC PRODUCTS, NON-STEROIDS > M01AH Coxibs > M01AH04 Parecoxib
Drug groups > Anti-inflammatory > DG01504  Nonsteroidal anti-inflammatory drug (NSAID) > DG01922  Selective COX2 inhibitor > DG01907  Anti-inflammatory drug, coxibs > DG00759  Parecoxib
Target-based classification of drugs > Enzymes > Oxidoreductases (EC1) > Prostaglandin synthase > PTGS2 (COX2)
Prodrugs [br08324.html]

## Comment
Active form of prodrug: Valdecoxib
ATC code: M01AH04
Chemical structure group: DG00759

## Cross-references
CAS: 198470-84-7
PubChem: 17397807
PDB-CCD: PXB[PDBj]
LigandBox: D03716
